Candidate Homo sapiens genes, from OCR of the figure and alias matching: GHR, SOCS3, SOCS2

Caption: JAK-STAT signaling in hepatocytes in the presence and absence of STAT5A/B. A: cytokine-induced signaling in the presence of STAT5A/B. The growth hormone receptor (GHR) specifically recruits and preferentially activates STAT5A/B, which in turn induce the expression of specific sets of genes and elicit a STAT5 response. Suppressors of cytokine signaling (SOCS)2 and SOCS3, 2 negative regulators of the JAK/STAT pathway, are encoded by genes that are controlled by STAT5. Members of the interleukin (IL)-6 family of cytokines activate STAT3 and elicit a STAT3 response in the cell, while interferons (IFNs) activate STAT1. B: cytokine-induced signaling in the absence of STAT5A/B. In the absence of STAT5, both STAT1 and STAT3 can be recruited to the GHR, although with lower affinity than STAT5. Thus GH can aberrantly activate a STAT1 and a STAT3 program in hepatocytes as demonstrated by gene expression profiling. Moreover, impaired expression of negative regulators from the SOCS family will exacerbate STAT3 signaling.
Paper: Genomic dissection of the cytokine-controlled STAT5 signaling network in liver . Atsushi Hosui, et al. Physiol Genomics. 2008 Jul;34(2):135-143. PMC2494844, Fig. 2
Pathway figure: Genomic dissection of the cytokine-controlled STAT5 signaling network in liver
